Pathway figure: Tocopherol/tocotrienol biosynthesis in plants
Paper: The Ascorbate-glutathione-α-tocopherol Triad in Abiotic Stress Response. András Szarka, et al. Int J Mol Sci. 2012;13(4):4458-4483. PMC3344226, F3

Caption: Tocopherol/tocotrienol biosynthesis in plants. The hydroquinone ring of tocopherol is derived from the shikimate pathway of aromatic amino acid synthesis. Homogentisate, the precursor for the synthesis of tocopherol, tocotrienol, and plastoquinone, is synthesized by p-hydroxyphenylpyruvate dioxygenase (HPPD). After attachment of the hydrophobic side chain by homogentisate phytyltransferase (HPT1/VTE2) and methylation, 2,3-dimethyl-5-phytyl-1, 4-hydroquinol (DMPQ) is formed that is converted to γ-tocopherol by tocopherol cyclase (VTE1). Final methylation by γ-tocopherol methyltransferase (γ-TMT, VTE4) results in the production of α-tocopherol. Tocopherol synthesis is regulated in plants via environmental stress, and stress sensitive hormones such as jasmonic acid, salicylic acid and abscisic acid (ABA). Two major points of regulation were identified: 1. HPPD is regulated by jasmonic acid and ABA, 2. VTE1 is strongly induced during oxidative stress. Oxidations are symbolized by red arrows: reductions are symbolized by green arrows.
